MNXR184148: reaction in the MetaNetX namespace

Reaction: 2-(L-cystein-S-yl)-2-(1H-indol-3-yl)-acetonitrile + Reduced flavin + O2 = dihydrocamalexic acid + hydrogen cyanide + Flavin + 2 H2O
Not balanced or not checked.

The same reaction in each source database:
- ModelSEED rxn41616: O2 + Reduced flavin + 2-amino-3-{[cyano(1H-indol-3-yl)methyl]sulfanyl}propanoic acid = 2 H2O + 2 H+ + HCN + Flavin + 2-(indole-3-yl)-4,5-dihydro-1,3-thiazole-4-carboxylic acid
